Replication of the SARS-CoV-2 genome (part 2 of 2)

Organism: Homo sapiens
Source: Reactome R-HSA-9694686

Part of: SARS-CoV-2 Genome Replication and Transcription

Steps, following the curated links (steps without a link are placed after those that make their inputs), 22 in all:

20. nsp16 binds VHL
This COVID-19 event has been created by a combination of computational inference (see https://reactome.org/documentation/inferred-events) from SARS-CoV-1 data and manual curation, as described in the summation for the overall SARS-CoV-2 infection pathway.
Human von Hippel Lindau (VHL) protein, a tumor suppressor that acts as a component of an E3 ubiquitin ligase complex, interacts with the non-structural protein 16 (nsp16) of the human SARS coronavirus 1 (SARS-CoV-1) and the mouse hepatitis virus, also a coronavirus. VHL negatively regulates SARS-CoV-1 replication, but the exact mechanism is not known (Yu et al. 2015).
Equation: VHL + pp1ab-nsp16 (rep)(6799-7096) -> nsp16:VHL
Location: cytosol
Where:
  nsp16:VHL = complex of VHL, pp1ab-nsp16 (rep)(6799-7096)
Evidence (PubMed): 25732088
Follows, from another pathway: 3CLp cleaves pp1ab (in Maturation of replicase proteins)

21. nsp15 binds RB1
This COVID-19 event has been created by a combination of computational inference (see https://reactome.org/documentation/inferred-events) from SARS-CoV-1 data and manual curation, as described in the summation for the overall SARS-CoV-2 infection pathway.
Human SARS coronavirus 1 (SARS-CoV-1) non-structural protein 15 (nsp15) contains the LXCXE/D motif characteristic of proteins that bind to the retinoblastoma protein RB1. Binding to human RB1 increases the endonuclease activity of nsp15 but is not required for it. RB1 bound to nsp15 is retained in the cytosol. Interaction of nsp15 with RB1 likely affects the cell cycle of infected cells and probably modulates cytotoxicity of SARS-CoV-1 (Bhardwaj et al. 2012).
Equation: RB1 + nsp15 hexamer -> nsp15:RB1
Location: cytosol
Where:
  nsp15 hexamer = complex of 6 pp1ab-nsp15 (rep)(6453-6798)
  nsp15:RB1 = complex of RB1, nsp15 hexamer
Evidence (PubMed): 22301153
Follows, from another pathway: nsp15 forms a hexamer (in Assembly of the SARS-CoV-2 Replication-Transcription Complex (RTC))

22. nsp13 binds DDX5
This COVID-19 event has been created by a combination of computational inference (see https://reactome.org/documentation/inferred-events) from SARS-CoV-1 data and manual curation, as described in the summation for the overall SARS-CoV-2 infection pathway.
nsp13, the helicase of the human SARS coronavirus 1 (SARS-CoV-1) binds to DDX5, a host protein implicated in transcription, pre-mRNA processing, RNA degradation, RNA export, ribosome assembly and translation. DDX5 knockdown inhibits viral replication (Chen et al. 2009).
Equation: Helicase (rep)(5325-5925) + DDX5 -> nsp13:DDX5
Location: cytosol
Where:
  nsp13:DDX5 = complex of Helicase (rep)(5325-5925), DDX5
Evidence (PubMed): 19224332
Follows, from another pathway: 3CLp cleaves pp1ab (in Maturation of replicase proteins)

Members (4): DDX5, RB1, VHL, ZCRB1
Severe acute respiratory syndrome coronavirus 2 genes: MN908947.3, ORF1ab, rep